manidipine
organism not stated, Comparative Toxicogenomics Database, MeSH C054218

Effects on cell and tissue processes:
- manidipine affects negative regulation of calcium ion transport (PMID 15085064)
